delphinidin diglucoside biosynthesis (acyl-glucose dependent)

Organisms with evidence: Dianthus caryophyllus, Delphinium grandiflorum, Agapanthus africanus
Source: MetaCyc

Reactions in order:
1. delphinidin-3-O-β-D-glucoside + 1-O-vanilloyl-β-D-glucose => delphinidin 3,5-di-O-β-D-glucoside + vanillate (EC 2.4.1.299; RXN-14441)
   enzyme: delphinidin 3-O-glucoside 5-O-glucosyltransferase (acyl-glucose dependent) [Dianthus caryophyllus], encoded by AA5GT (E3W9M2)
   enzyme: delphinidin 3-O-glucoside 5-O-glucosyltransferase (acyl-glucose dependent), gene not recorded (protein anthocyanidin 3-O-glucoside 5-O-glucosyltransferase)
2. delphinidin-3-O-β-D-glucoside + 1-O-vanilloyl-β-D-glucose => delphinidin 3,7-di O-β-D-glucoside + vanillate (EC 2.4.1.300; RXN-14442)
   enzyme: delphinidin 3-O-glucoside 5-O-glucosyltransferase (acyl-glucose dependent) [Delphinium grandiflorum], encoded by AA7GT (E3W9M3)
3. delphinidin-3-O-β-D-glucoside + 1-O-feruloyl-β-D-glucose => delphinidin 3,7-di O-β-D-glucoside + ferulate (EC 2.4.1.300; RXN-14448)
   enzyme: delphinidin 3-O-glucoside 7-O-glucosyltransferase (acyl-glucose dependent) [Agapanthus africanus], encoded by AA7GT (I7GSQ8)

Genes (2): AA5GT, AA7GT

Identifier: PWY-7260
Pathway class: Anthocyanin Biosynthesis
Linked pathways: delphinidin-3-O-β-D-glucoside -> anthocyanidin 3-malylglucoside biosynthesis (acyl-glucose dependent) -> anthocyanin biosynthesis (delphinidin 3-O-glucoside)
Expected taxonomic range: Magnoliopsida
